TRNA-queuosine biosynthesis in Clostridium botulinum (strain Loch Maree / Type A3)

Class: tRNA modification

Member: S-adenosylmethionine:tRNA ribosyltransferase-isomerase, gene queA (CLK_2462), UniProt B1L0B1, EC 2.4.99.17
  7-aminomethyl-7-carbaguanosine(34) in tRNA + S-adenosyl-L-methionine = epoxyqueuosine(34) in tRNA + adenine + L-methionine + 2 H(+) [RHEA:32155]
  Location: Cytoplasm
  Function: Transfers and isomerizes the ribose moiety from AdoMet to the 7-aminomethyl group of 7-deazaguanine (preQ1-tRNA) to give epoxyqueuosine (oQ-tRNA).
  Evidence for the pathway: by sequence model
Member: Queuine tRNA-ribosyltransferase, gene tgt (CLK_2461), UniProt B1L0B0, EC 2.4.2.29
  7-aminomethyl-7-carbaguanine + guanosine(34) in tRNA = 7-aminomethyl-7-carbaguanosine(34) in tRNA + guanine [RHEA:24104]
  Cofactors: Zn(2+)
  Evidence for the pathway: by sequence model
